Curated chemical-gene interactions, Comparative Toxicogenomics Database
Organism: Mus musculus

The compound results in decreased expression of protein:
- Apoa1, Apoc3 (PMID 16297877)

The compound results in increased expression of mRNA:
- Apoc3 (PMID 16297877)

The compound results in decreased expression of mRNA:
- Ppara (PMID 16297877)

Interactions in context:
- the compound inhibits the reaction [pirinixic acid results in decreased expression of APOA1 mRNA] (PMID 16297877)
- the compound inhibits the reaction [pirinixic acid results in decreased expression of APOA1 protein] (PMID 16297877)
- PPARA protein affects the reaction [the compound inhibits the reaction [pirinixic acid results in decreased expression of APOA1 mRNA]] (PMID 16297877)
- the compound inhibits the reaction [pirinixic acid results in decreased expression of APOC3 mRNA] (PMID 16297877)
- the compound inhibits the reaction [pirinixic acid results in decreased expression of APOC3 protein] (PMID 16297877)
- PPARA protein affects the reaction [the compound inhibits the reaction [pirinixic acid results in decreased expression of APOC3 mRNA]] (PMID 16297877)
- PPARA protein affects the reaction [the compound results in increased expression of APOC3 mRNA] (PMID 16297877)
- the compound binds to and results in decreased activity of PPARA protein (PMID 16297877)
- the compound inhibits the reaction [pirinixic acid results in increased activity of PPARA protein] (PMID 16297877)
- the compound inhibits the reaction [pirinixic acid results in increased expression of PPARA mRNA] (PMID 16297877)

Compound: ginsenoside Rf (MeSH C055328)
